Reaction class: C1x-C2x:*-*:C1x+C2x-C1x+C2x; C2x-C1x:*-*:C2x+C2y-C2x+C2y
KEGG reaction class RC01998 (atom-type changes at the reaction centre, the different atoms and the matched atoms)

## Substrate-product pairs
  Cyclohexa-1,5-diene-1-carbonyl-CoA / Cyclohexa-1,4-diene-1-carbonyl-CoA

## Reactions
  Cyclohexa-1,5-diene-1-carbonyl-CoA <=> Cyclohexa-1,4-diene-1-carbonyl-CoA (R05610)

## Pathways
  Benzoate degradation (rn00362)
  Microbial metabolism in diverse environments (rn01120)
